Reaction: cis-Dec-3-enoyl-[acp] <=> n-7 Unsaturated acyl-[acyl-carrier protein]
KEGG reaction R10714

[Equation]
cis-Dec-3-enoyl-[acp] <=> n-7 Unsaturated acyl-[acyl-carrier protein]

[Compounds]
cis-Dec-3-enoyl-[acp] (C04180, C10H17OSR)
n-7 Unsaturated acyl-[acyl-carrier protein] (C20794, C10H17OSR(C2H4)n)
